ZNF595: pathway-derived functional interactions
Reactome functional interaction network. Organism: Homo sapiens.

ZNF595 is acted on by [expression control] BCL11A, CEBPB, CTCF, ELF1, EP300, ESR1, FOS, FOSL1, FOXA1, GATA2, IRF1, IRF3, JUN, JUND, KAT2A, MAFF, MAFK, MXI1, MYC, NELFE, NFYA, NFYB, NR2C2, NR3C1, NRF1, RAD21, SIN3A, SMARCA4, SMARCB1, SP1, SP2, SPI1, SREBF1, SREBF2, STAT1, STAT2, STAT3, SUPT20H, TAL1, TCF7L2, USF2, ZNF274, ZZZ3.